MNXR202936: reaction in the MetaNetX namespace

Reaction: phosphoethanolamine (MNXM187) + H(+) (MNXM1) + 1,2-dihexadecanoyl-sn-glycerol (MNXM3132) = 1,2-dihexadecanoyl-sn-glycero-3-phosphoethanolamine (MNXM32178) + H2O (WATER)
Mass and charge balanced.
Compounds:
- phosphoethanolamine (MNXM187; chebi:58190), C2H7NO4P, charge -1, SMILES [NH3+]CCOP(=O)([O-])[O-]
- H(+) (MNXM1; mnx:PROTON), H, charge 1, SMILES [H+]
- 1,2-dihexadecanoyl-sn-glycerol (MNXM3132; chebi:82929), C35H68O5, charge 0, SMILES CCCCCCCCCCCCCCCC(=O)OC[C@H](CO)OC(=O)CCCCCCCCCCCCCCC
- 1,2-dihexadecanoyl-sn-glycero-3-phosphoethanolamine (MNXM32178; chebi:73005), C37H74NO8P, charge 0, SMILES CCCCCCCCCCCCCCCC(=O)OC[C@H](COP(=O)([O-])OCC[NH3+])OC(=O)CCCCCCCCCCCCCCC
- H2O (WATER; mnx:WATER), H2O, charge 0, SMILES [H]O[H]

The same reaction in each source database:
- Rhea 78959: 1,2-dihexadecanoyl-sn-glycero-3-phosphoethanolamine + H2O = 1,2-dihexadecanoyl-sn-glycerol + phosphoethanolamine + H(+)
